A compound

[Properties]
  Formula: C10H20O19P4R(R1)(C5H8O6PR)n

[Reactions]
  n Nucleoside triphosphate <=> 5'-Triphospho-[mRNA](n) + (n-1) Diphosphate (R10813, EC 2.7.7.6)
  this compound + H2O <=> (5')ppPur-mRNA + Orthophosphate (R10814, EC 3.6.1.-)
  this compound + H2O <=> 5'-Phospho-[mRNA] + Diphosphate (R10816, EC 3.6.1.-)
  this compound + GDP <=> Diphosphate + G(5')pppPur-mRNA (R11203, EC 2.7.7.88)

The compound described above: 5'-Triphospho-[mRNA]
KEGG compound C20864
Also called: (5')pppPur-mRNA

[Comment]
  Generic compound in reaction hierarchy
  R1 = adenine or guanine base

[Cross-references]
  PubChem: 254741330
